NrdR regulon
Thermus thermophilus HB27, RegPrecise 3

Biological process: Deoxyribonucleotide biosynthesis
Effector: Deoxyribonucleotides
Regulator family: NrdR
Regulator locus tag: TTC1860
Regulog: NrdR - Deinococcus-Thermus
Regulator type: Transcription factor
Regulation mode: repressor
Size: 4 genes in 2 operons
Method: comparative genomics reconstruction; positions are relative to the first gene's start codon

Regulated operons:
- achX-nrdB-nrdA. Site: ATCCAACCTGTGGTAG at -338 (score 5.1). Genes: achX (TTP0160): Acyl-CoA hydrolase (EC 3.1.2.20); nrdB (TTP0161): Ribonucleotide reductase of class Ia (aerobic), beta subunit (EC 1.17.4.1); nrdA (TTP0162): Ribonucleotide reductase of class Ia (aerobic), alpha subunit (EC 1.17.4.1).
- nrdJ. Site: ACCCAACCGGTAGTAG at -65 (score 4.6). Genes: nrdJ (TTC1930): Ribonucleotide reductase of class II (coenzyme B12-dependent) (EC 1.17.4.1) @ intein-containing.
